(+)-DCA-C (cpd35965) in ModelSEED biochemistry

formula C20H19O7, charge -1, mass 371.366; SMILES COc1cc([C@H]2Oc3c(OC)cc(/C=C/C(=O)[O-])cc3[C@@H]2CO)ccc1O; InChIKey FHYQIQMSODIFCP-ZMOFONSMSA-M

Synonyms: (+)-DCA C(1-); (+)-dehydrodiconiferyl acid; (2E)-3-[(2S,3R)-2-(4-hydroxy-3-methoxyphenyl)-3-(hydroxymethyl)-7-methoxy-2,3-dihydro-1-benzofuran-5-yl]prop-2-enoate; (2E)-3-[(2S,3R)-2-(4-hydroxy-3-methoxyphenyl)-3-(hydroxymethyl)-7-methoxy-2,3-dihydrobenzofuran-5-yl] acrylate

MetaCyc CPD-18963; ChEBI 131937

Consumed in:
- ETR-Quinones + (+)-DCA-C <=> ETR-Quinols + (+)-DCA-CL (rxn42419)
- H2O + 2 ETR-Quinones + (+)-DCA-C <=> H+ + 2 ETR-Quinols + (+)-DCA-CC (rxn44706, EC 1.1.5.i)
- H2O + 2 a_quinone + (+)-DCA-C <=> H+ + (+)-DCA-CC + 2 a quinol (rxn52849)
- a_quinone + (+)-DCA-C <=> (+)-DCA-CL + a quinol (rxn52850)